Ortholog: prostaglandin F receptor
KEGG ortholog K04262
Symbol: PTGFR

Pathways:
- Calcium signaling pathway (map04020)
- Phospholipase D signaling pathway (map04072)
- Neuroactive ligand-receptor interaction (map04080)

Functional classification:
- KEGG Orthology (KO) > Brite Hierarchies > Protein families: signaling and cellular processes > G protein-coupled receptors
- G protein-coupled receptors > Rhodopsin family > Lipid > Prostaglandin

Genes in model organisms:
- Homo sapiens (human): PTGFR
- Mus musculus (house mouse): Ptgfr
- Rattus norvegicus (rat): Ptgfr
- Danio rerio (zebrafish): ptgfr

Cross-references:
- GO: 0004958

References:
- Liang Y et al. Identification and pharmacological characterization of the prostaglandin FP receptor and FP receptor variant complexes. Br J Pharmacol 154:1079-93 (2008) doi:10.1038/bjp.2008.142
- Lake S et al. Cloning of the rat and human prostaglandin F2 alpha receptors and the expression of the rat prostaglandin F2 alpha receptor. FEBS Lett 355:317-25 (1994) PMID:7988697
